Category: Malignant Cystosarcoma Phyllodes
Organism: Homo sapiens
Source: DisGeNet, disease

Members (5):
FLNA, KMT2D, MED12, RARA, SETD2